Reactions of EC class 2.7.9 outside named pathways (BKMS-react)

1. ATP + rifampicin + H2O = AMP + 21-phosphorifampicin + phosphate
   enzyme: rifampicin phosphotransferase (EC 2.7.9.6)
   note: natural substrates
   ids: MetaCyc RXN-18733; BRENDA BR52327
2. alpha-D-glucan + H2O + ATP = [6-O-phospho-alpha-glucan] + AMP + phosphate + H+
   enzyme: alpha-glucan, water dikinase (EC 2.7.9.4)
   note: natural substrates, polymer
   ids: MetaCyc 2.7.9.4-RXN
3. ATP + [6-O-phospho-alpha-glucan] + H2O = 3-O-phospho-[6-O-phospho-alpha-glucan] + AMP + phosphate + H+
   enzyme: phosphoglucan, water dikinase (EC 2.7.9.5)
   note: natural substrates, polymer
   ids: MetaCyc 2.7.9.5-RXN
4. maltodextrin + ATP + H2O = 6-phosphogluco-maltodextrin + AMP + phosphate
   enzyme: alpha-glucan, water dikinase (EC 2.7.9.4)
   note: natural substrates
   ids: MetaCyc RXN-12201
5. 6-phosphogluco-maltodextrin + ATP + H2O = poly-6-phosphogluco-maltodextrin + AMP + phosphate
   enzyme: phosphoglucan, water dikinase (EC 2.7.9.5)
   note: natural substrates, generic, polymer
   ids: MetaCyc RXN-12202
6. ATP + alpha-glucan + H2O = AMP + phospho-alpha-glucan + phosphate
   enzyme: alpha-glucan, water dikinase (EC 2.7.9.4)
   note: natural substrates
   ids: BRENDA BR44316
7. ATP + [phospho-alpha-glucan] + H2O = AMP + O-phospho-[phospho-alpha-glucan] + phosphate
   enzyme: phosphoglucan, water dikinase (EC 2.7.9.5)
   note: natural substrates, polymer
   ids: BRENDA BR48632
8. phospho-amylopectin + ATP + H2O = AMP + phospho-amylopectin + phosphate
   enzyme: alpha-glucan, water dikinase (EC 2.7.9.4)
   note: natural substrates
   ids: BRENDA BS378723